Subunit: GNG2
Organism: Homo sapiens

Complexes listed under this subunit:
GNAI3, CASR x2, GNG2, GNB2 [PDB; PDB:9avl]
GNAI1-GNB2-GNG2 complex: GNG2, GNB2, GNAI1 [CORUM; PMID 25733868]
GNAI1-GNB3-GNG2 complex: GNB3, GNG2, GNAI1 [CORUM; PMID 25733868]
GNAI1-GNB4-GNG2 complex: GNG2, GNAI1, GNB4 [CORUM; PMID 25733868]
GNAI1-GNB5-GNG2 complex: GNB5, GNG2, GNAI1 [CORUM; PMID 25733868]
GNAS-L-GNB2-GNG2 complex: GNG2, GNB2, GNAS [CORUM; PMID 25733868]
GNAS-L-GNB3-GNG2 complex: GNB3, GNG2, GNAS [CORUM; PMID 25733868]
GNAS-L-GNB4-GNG2 complex: GNG2, GNAS, GNB4 [CORUM; PMID 25733868]
GNAS-L-GNB4-GNG2 complex: GNB5, GNG2, GNAS [CORUM; PMID 25733868]
G protein complex (GNG2, GNB2L1, RAF1): RAF1, GNG2, RACK1 [CORUM, Compleat; PMID 7782277]
HT_DM_Cluster73: GNG7, CA11, GNG4, GNG2, GNG11, GNG3, GNG5, CYP4F2, CYP4F8, CYP4F3, CYP4F22, LYSMD2, FLAD1, LYSMD1, CYP4F11, CYP4F12, CA10, GNG12, GNG8 [Compleat; PMID 22036573]